Alternate Carbon Metabolism in an organism that the file does not name
Subsystem of OptFlux repository model iLB1027, a genome-scale metabolic model of an organism that the file does not name. It holds 10 reactions and 11 genes.
The model file names no subsystems; reactions are grouped by the subsystem or pathway that their identifiers have in BiGG, VMH, KEGG or MetaCyc, so a group may be only a fragment of its pathway.

1. Phosphoribomutase; Phosphopentomutase (PPM_c), EC 5.4.2, 5.4.2.2, 5.4.2.7
   alpha-D-Ribose 1-phosphate <-> alpha-D-Ribose 5-phosphate  (cytoplasm)
   Genes: G_305281

2. Phosphoribomutase; Phosphopentomutase (chloroplast) (PPM_h), EC 5.4.2, 5.4.2.2, 5.4.2.7
   alpha-D-Ribose 1-phosphate <-> alpha-D-Ribose 5-phosphate  (chloroplast)
   Genes: G_301371 or G_300708

3. Methylmalonyl-CoA epimerase/racemase (MME_m), EC 5.1.99.1
   (S)-Methylmalonyl-CoA <-> (R)-Methylmalonyl-CoA  (mitochondrion)
   Genes: G_308352

4. Methylmalonyl-CoA mutase (MMM_m)
   (R)-Methylmalonyl-CoA <-> Succinyl-CoA  (mitochondrion)
   Genes: G_309920

5. Glycine transaminase (GLYTA_c), EC 2.6.1.4, 2.6.1.44
   Glyoxylate + L-Glutamate -> Glycine + 2-Oxoglutarate  (mitochondrion)
   Genes: G_306175

6. Xylulokinase (XYLK_c), EC 2.7.1.17
   ATP + D-Xylulose -> ADP + H+ + D-Xylulose 5-phosphate  (cytoplasm)
   Genes: G_302746

7. D-Mannose 6-phosphate 1,6-phosphomutase (PMANM_c), EC 5.4.2.8
   D-Mannose 1-phosphate <-> D-Mannose 6-phosphate  (cytoplasm)
   Genes: G_306567

8. Mannose-6-phosphate isomerase (MAN6PI_c), EC 5.3.1.8
   D-Fructose 6-phosphate <-> D-Mannose 6-phosphate  (cytoplasm)
   Genes: G_305666

9. glycerol kinase (GLYK_c), EC 2.7.1.30
   ATP + Glycerol -> ADP + H+ + Glycerol 3-phosphate  (cytoplasm)
   Genes: G_309655

10. Phosphoglycolate phosphatase, chloroplast (PGLYCP_h), EC 3.1.3.18
   H2O + 2-Phosphoglycolate -> Glycolate + Phosphate  (chloroplast)
   Genes: G_302054

Genes: G_305281, G_301371, G_300708, G_308352, G_306175, G_302746, G_306567, G_309655, G_309920, G_302054, G_305666